A biochemical reaction

## Equation
Adipate semialdehyde <=> Cyclohexane-1,2-dione + H2O

## Compounds
* H2O (C00001, H2O)
* Adipate semialdehyde (C06102, C6H10O3)
* Cyclohexane-1,2-dione (C06105, C6H8O2)

## Substrate-product pairs
* Adipate semialdehyde / Cyclohexane-1,2-dione (RC01265)

## Pathways
* Caprolactam degradation (map00930)
* Microbial metabolism in diverse environments (map01120)

This reaction is cyclohexane-1,2-dione acylhydrolase (decyclizing).
KEGG reaction R05100

## Enzymes
* cyclohexane-1,2-dione hydrolase (EC 3.7.1.11)

## Cross-references
* RHEA: 26517
